Regulon: MprA regulon
Species: Salmonella typhimurium LT2
Database: RegPrecise 3
Biological process: Multidrug resistance
Effector: 2,4-Dinitrophenol; Carbonyl cyanide m-chlorophenylhydrazone
Regulator family: MarR
Regulator locus tag: STM2813
Regulog: MprA - Enterobacteriales
Regulator type: Transcription factor
Regulation mode: repressor
Size: 5 genes in 2 operons
Method: comparative genomics reconstruction; positions are relative to the first gene's start codon

Regulated operons:
- acrA-acrB. Site: ATTTATGGATGTATGTACCATA at -106 (score 5.9). Genes: acrA (STM0476): acriflavin resistance protein A; acrB (STM0475): acriflavin resistance protein B.
- mprA-emrA-emrB. Site: ATTTGTCACTGTCGTTACTATA at -51 (score 6.9). Genes: mprA (STM2813): Transcriptional repressor mprA (EmrR protein); emrA (STM2814): multidrug resistance protein A; emrB (STM2815): multidrug resistance protein B.
